Multidrug resistance-associated protein 5 (ABCC5, UniProt O15440)

Organism: Homo sapiens

Transport
Acetaminophen cystein [Liver, Cytoplasm] + Water [Liver, Cytoplasm] + Adenosine triphosphate [Liver, Cytoplasm] => Acetaminophen cystein [Extracellular Space] + Phosphate [Liver, Cytoplasm] + Adenosine diphosphate [Liver, Cytoplasm]; enzyme in Liver, Hepatocyte, Cell Membrane

Function
Acts as a multispecific organic anion pump which can transport nucleotide analogs